NADH dehydrogenase [ubiquinone] 1 alpha subcomplex subunit 1 (NDUFA1, UniProt O15239)

Organism: Homo sapiens

Function
Accessory subunit of the mitochondrial membrane respiratory chain NADH dehydrogenase (Complex I), that is believed not to be involved in catalysis. Complex I functions in the transfer of electrons from NADH to the respiratory chain. The immediate electron acceptor for the enzyme is believed to be ubiquinone

Transport
Coenzyme Q10 [Mitochondrial Intermembrane Space] + Hydrogen Ion [Mitochondrial Intermembrane Space] + NADH [Mitochondrial Matrix] => Ubiquinol-8 [Mitochondrial Intermembrane Space] + Hydrogen Ion [Mitochondrial Matrix] + NAD [Mitochondrial Matrix]